Arginine biosynthesis bifunctional protein ArgJ, mitochondrial (ARG7, YMR062C, UniProt Q04728); also called Extracellular mutant protein 40, Glutamate N-acetyltransferase, GAT, Ornithine acetyltransferase, OATase, Ornithine transacetylase, Amino-acid acetyltransferase, N-acetylglutamate synthase, AGS, Arginine biosynthesis bifunctional protein ArgJ alpha chain, Arginine biosynthesis bifunctional protein ArgJ beta chain

Organism: Saccharomyces cerevisiae S288C
EC: 2.3.1.35, 2.3.1.1
Location: Mitochondrion matrix
General function: Involved in glutamate N-acetyltransferase activity
Specific function: Catalyzes two activities which are involved in the cyclic version of arginine biosynthesis:the synthesis of acetylglutamate from glutamate and acetyl-CoA, and of ornithine by transacetylation between acetylornithine and glutamate

Reactions:
Acetyl-CoA + L-Glutamic acid => N-acetyl-L-glutamic acid + hydron + Coenzyme A
L-Glutamic acid + N-Acetylornithine => N-acetyl-L-glutamic acid + Ornithine

Pathways:
Arginine and proline metabolism (ec00330)

Metabolites:
N-Acetylornithine; Coenzyme A; N-acetyl-L-glutamic acid; L-Glutamic acid; Acetyl-CoA; Ornithine; hydron

Gene Ontology:
Function: transferase activity, transferring acyl groups; transferase activity, transferring acyl groups other than amino-acyl groups; acyltransferase activity; acetyl-CoA:L-glutamate N-acetyltransferase activity; acetyltransferase activity; N-acetyltransferase activity; glutamate N-acetyltransferase activity; catalytic activity; transferase activity
Process: arginine metabolic process; arginine biosynthetic process; metabolic process; cellular metabolic process; cellular amino acid and derivative metabolic process; cellular amino acid metabolic process; glutamine family amino acid metabolic process

References:
PMID 9169872, PMID 7705341, PMID 9428669, PMID 10753950, PMID 14576278, PMID 17651682